Organism: Parvibaculum lavamentivorans (strain DS-1 / DSM 13023 / NCIMB 13966)

Sub-pathway: pyridoxal 5'-phosphate from pyridoxamine 5'-phosphate
Step 1 of 1: Pyridoxine/pyridoxamine 5'-phosphate oxidase, gene pdxH (Plav_0790), UniProt A7HR80, EC 1.4.3.5
  pyridoxamine 5'-phosphate + O2 + H2O = pyridoxal 5'-phosphate + H2O2 + NH4(+) [RHEA:15817]
  pyridoxine 5'-phosphate + O2 = pyridoxal 5'-phosphate + H2O2 [RHEA:15149]
  Cofactors: FMN
  Evidence for the pathway: by sequence model

Sub-pathway: pyridoxal 5'-phosphate from pyridoxine 5'-phosphate
Step 1 of 1: Pyridoxine/pyridoxamine 5'-phosphate oxidase, gene pdxH (Plav_0790), UniProt A7HR80, EC 1.4.3.5
  pyridoxamine 5'-phosphate + O2 + H2O = pyridoxal 5'-phosphate + H2O2 + NH4(+) [RHEA:15817]
  pyridoxine 5'-phosphate + O2 = pyridoxal 5'-phosphate + H2O2 [RHEA:15149]
  Cofactors: FMN
  Function: Catalyzes the oxidation of either pyridoxine 5'-phosphate (PNP) or pyridoxamine 5'-phosphate (PMP) into pyridoxal 5'-phosphate (PLP).
  Evidence for the pathway: by sequence model

Pathway: pyridoxal 5'-phosphate salvage (cofactor metabolism) in Parvibaculum lavamentivorans (strain DS-1 / DSM 13023 / NCIMB 13966).
